SI (Homo sapiens): relations recorded in HumanCyc
These relations were computed from reaction records, so a cited paper may support only one of the underlying steps.

SI catalyses a step that precedes the step catalysed by ADPGK [PMID 807575]; B4GALT1 [PMID 807575, 11947697]; B4GALT2 [PMID 807575, 9405390]; GALM [PMID 807575, 12753898]; GCK [PMID 807575, 8325892]; H6PD [PMID 807575, 19804362]; HK1 [PMID 807575, 1637300]; HK2 [PMID 807575, 2177945, 21177945]; HK3 [PMID 807575, 21072205]; HKDC1 [PMID 807575]; LALBA [PMID 807575, 11947697].
SI controls consumption of isomaltose [PMID 807575, 3800897, 3897250, 7906143, 16329100, 20356844].
SI controls production of alpha-D-glucose [PMID 807575, 3800897, 3897250, 7906143, 9446624, 12547908 and 1 more].